L-threonine biosynthesis in Escherichia coli (strain K12 / DH10B)

Class: Amino-acid biosynthesis

Sub-pathway: L-threonine from L-aspartate
Step 4 of 5: Homoserine kinase, gene thrB (ECDH10B_0003), UniProt B1XBC8, EC 2.7.1.39
  L-homoserine + ATP = O-phospho-L-homoserine + ADP + H(+) [RHEA:13985]
  Location: Cytoplasm
  Evidence for the pathway: by sequence model
